N(2)-(isoestragol-3'-yl)-2'-deoxyguanosine
Rattus norvegicus, Comparative Toxicogenomics Database, MeSH C523351

Effects on cell and tissue processes:
- [estragole results in increased cellular response to DNA damage stimulus] which results in increased abundance of N(2)-(isoestragol-3'-yl)-2'-deoxyguanosine, in Hepatocytes, Cells, Cultured (PMID 32853702)
